# cytochrome P450 hydroxylase
KEGG ortholog K21177
Symbol: sgcD3
EC: 1.14.-.-

## Reactions catalysed
* 3,4-Dihydro-2-methylene-3-oxo-2H-1,4-benzoxazine-5-carboxylate <=> 3,4-Dihydro-7-hydroxy-2-methylene-3-oxo-2H-1,4-benzoxazine-5-carboxylate (R11363)

## Pathways
* Biosynthesis of enediyne antibiotics (map01059)
* Metabolic pathways (map01100)
* Biosynthesis of secondary metabolites (map01110)

## Modules
* C-1027 benzoxazolinate moiety biosynthesis, chorismate => benzoxazolinyl-CoA (M00826)

## Cross-references
* COG: COG2124

## References
* Liu W et al. Biosynthesis of the enediyne antitumor antibiotic C-1027. Science 297:1170-3 (2002) doi:10.1126/science.1072110
* Van Lanen SG et al. Biosynthesis of the enediyne antitumor antibiotic C-1027 involves a new branching point in chorismate metabolism. Proc Natl Acad Sci U S A 105:494-9 (2008) doi:10.1073/pnas.0708750105
